A mathematical model

Component Concentrations
  values: HCO3_i = 0 mM, HCO3_e = 26 mM, Cl_i = 29 mM, Cl_e = 114 mM, x_Tmax = 1 nmol per cm2
  x_T = x_Tmax / (1 + HCO3_i / K_I)
  d(HCO3_i)/dtime = 60
Component AE1_rate_constants
  values: K_I = 172 mM, Kc_p = 50 mM, Kc_pp = 50 mM, Kb_p = 198 mM, Kb_pp = 198 mM, Pc_p = 562 per s, Pc_pp = 61 per s, Pb_p = 1247 per s, Pb_pp = 135 per s
Component AE1
  beta_p = HCO3_e / Kb_p
  beta_pp = HCO3_i / Kb_pp
  gamma_p = Cl_e / Kc_p
  gamma_pp = Cl_i / Kc_pp
  sigma = (1 + beta_p + gamma_p) * (Pb_pp * beta_pp + Pc_pp * gamma_pp) + (1 + beta_pp + gamma_pp) * (Pb_p * beta_p + Pc_p * gamma_p)
  x_p = x_T * (Pb_pp * beta_pp + Pc_pp * gamma_pp) / sigma
  x_pp = x_T * (Pb_p * beta_p + Pc_p * gamma_p) / sigma
  Jb_influx = x_T / sigma * Pb_p * beta_p * (Pb_pp * beta_pp + Pc_pp * gamma_pp)
  Jc_influx = x_T / sigma * Pc_p * gamma_p * (Pb_pp * beta_pp + Pc_pp * gamma_pp)
  J_HCO3 = x_T / sigma * (Pb_pp * beta_pp * Pc_p * gamma_p - Pb_p * beta_p * Pc_pp * gamma_pp)
  J_Cl = -J_HCO3
  Jo_bm = (1 / x_T * (1 / Pb_p + 1 / Pb_pp + Kb_pp / (Pb_pp * HCO3_i)))^(-1)
  Ji_bm = (1 / x_T * (1 / Pb_p + 1 / Pb_pp + Kb_p / (Pb_p * HCO3_e)))^(-1)
  Js_bm = (1 / x_T * (1 / Pb_p + 1 / Pb_pp))^(-1)
  Jo_cm = (1 / x_T * (1 / Pc_p + 1 / Pc_pp + Kc_pp / (Pc_pp * Cl_i)))^(-1)
  Ji_cm = (1 / x_T * (1 / Pc_p + 1 / Pc_pp + Kc_p / (Pc_p * Cl_e)))^(-1)
  Js_cm = (1 / x_T * (1 / Pc_p + 1 / Pc_pp))^(-1)

This is A mathematical model of the outer medullary collecting duct of the rat (CellML model, repository Biosimulant/models).

Publication: PMID 10894785

This CellML model represents the renal AE1 (Cl/HCO3) exchanger. It has been curated, the units are consistent and the model runs in COR and PCEnv to replicate the published results.
Abstract: A mathematical model of the outer medullary collecting duct (OMCD) has been developed, consisting of a-intercalated cells and a paracellular pathway, and which includes Na, K, Cl, HCO3, CO2, H2CO3, phosphate, ammonia, and urea. Proton secretion across the luminal cell membrane is mediated by both H-ATPase and H-K-ATPase, with fluxes through the H-K-ATPase given by a previously developed kinetic model (Weinstein AM. Am J Physiol Renal Physiol 274: F856-F867, 1998). The flux across each ATPase is substantial, and variation in abundance of either pump can be used to control OMCD proton secretion. In comparison with the H-ATPase, flux through the H-K-ATPase is relatively insensitive to changes in lumen pH, so as luminal acidification proceeds, proton secretion shifts toward this pathway. Peritubular HCO3 exit is via a conductive pathway and via the Cl/HCO3 exchanger, AE1. To represent AE1, a kinetic model has been developed based on transport studies obtained at 38 degrees celcius in red blood cells. (Gasbjerg PK, Knauf PA, and Brahm J. J Gen Physiol 108: 565-575, 1996; Knauf PA, Gasbjerg PK, and Brahm J. J Gen Physiol 108: 577-589, 1996). Model calculations indicate that if all of the chloride entry via AE1 recycles across a peritubular chloride channel and if this channel is anything other than highly selective for chloride, then it should conduct a substantial fraction of the bicarbonate exit. Since both luminal membrane proton pumps are sensitive to small changes in cytosolic pH, variation in density of either AE1 or peritubular anion conductance can modulate OMCD proton secretory rate. With respect to the OMCD in situ, available buffer is predicted to be abundant, including delivered HCO3 and HPO4, as well as peritubular NH3. Thus, buffer availability is unlikely to exert a regulatory role in total proton secretion by this tubule segment.
The original paper reference is cited below:
A mathematical model of the outer medullary collecting duct of the rat, A.M. Weinstein, 2000, American Journal of Physiology (Renal Physiology) , 279, F24-F45. PubMed ID: 10894785